(4R)-4-(hydroxymethyl)-3-octanoyloxolan-2-one (cpd33412) in ModelSEED biochemistry

formula C13H22O4, charge 0, mass 242.314; SMILES CCCCCCCC(=O)[C@@H]1C(=O)OC[C@H]1CO; InChIKey BYRHRUZDKYBMPR-ZYHUDNBSSA-N

Synonyms: 6-dehydro-SCB2

MetaCyc CPD-19947

Formed in:
- H2O + [(3S)-4-octanoyl-5-oxooxolan-3-yl]methyl phosphate => Phosphate + (4R)-4-(hydroxymethyl)-3-octanoyloxolan-2-one (rxn40900)
- NADP + (3R,4R)-4-(hydroxymethyl)-3-[(1R)-1-hydroxyoctyl]oxolan-2-one <=> NADPH + H+ + (4R)-4-(hydroxymethyl)-3-octanoyloxolan-2-one (rxn41708, EC 1.1.1.eb)